RHEA:14221: monomethyl-sulfatase

Enzyme classification: EC 3.1.6.16, monomethyl-sulfatase
Equation: monomethyl sulfate + H2O = methanol + sulfate + H(+)
Left side:
- monomethyl sulfate [methyl sulfate(1−)]: CHEBI:58261; formula CH3O4S, charge -1; SMILES COS(=O)(=O)[O-]
- H2O [water]: CHEBI:15377; formula H2O, charge 0; SMILES O
Right side:
- methanol: CHEBI:17790; formula CH4O, charge 0; SMILES CO
- sulfate: CHEBI:16189; formula O4S, charge -2; SMILES O=S(=O)([O-])[O-]
- H(+) [hydron]: CHEBI:15378; formula H, charge 1; SMILES [H+]
Reaction SMILES (left to right): COS(=O)(=O)[O-].[H]O[H]>>CO.O=S(=O)([O-])[O-].[H+]
Status: approved, chemically balanced.
Gene Ontology function: GO:0050106 monomethyl-sulfatase activity
Cross-references: MetaCyc MONOMETHYL-SULFATASE-RXN; KEGG R01145

Literature: PMID:6641899
